Type: phenotype
Organism: Homo sapiens

Curated causal relations that act on it:
1. FCAR (Immunoglobulin alpha Fc receptor) up-regulates [this phenotype] (indirect).
  Evidence (PMID 30766540; Homo sapiens, neutrophil, macrophage, monocyte, eosinophil): IgA-mediated immune effector responses such as phagocytosis, antibody-dependent cell-mediated cytotoxicity, respiratory burst and cytokine release are mediated through FcalphaRI (CD89), an IgA-specific receptor that is expressed on monocytes, eosinophils, neutrophils and macrophages

Regulated entity: Cytokine_production
Identifier: SIGNOR-PH166